Category: Channel
Organism: Homo sapiens
Source: Adhesome, mainclass

Members (5):
- KCNH2, PKD1, SLC16A3, SLC9A1, TRPM7